OptFlux repository model iCyc792: Photosynthesis
Organism: an organism that the file does not name
11 reactions and 57 genes.
The model file names no subsystems; reactions are grouped by the subsystem or pathway that their identifiers have in BiGG, VMH, KEGG or MetaCyc, so a group may be only a fragment of its pathway.

1. succinate dehydrogenase (periplasm), EC 1.3.99.1
   Succinate [cytosol] + Plastoquinone A [periplasm] => Fumarate [cytosol] + Plastoquinol-9 [periplasm]
   Genes: (PCC7424_1687) and (PCC7424_5330)

2. Mehler reaction, NADPH depedent, EC 1.6.3.2
   0.5 O2 + H+ + NADPH => H2O + NADP  (cytosol)
   Genes: PCC7424_1459 and PCC7424_2966

3. cytochrome c oxidase, synechocystis (2 protons), EC 1.9.3.1
   4 H+ [cytosol] + 2 Ferrocytochrome c6 [thylakoid Lumen] + 0.5 O2 [thylakoid Lumen] => 2 H+ [thylakoid Lumen] + 2 Ferricytochrome c6 [thylakoid Lumen] + H2O [thylakoid Lumen]
   Genes: (PCC7424_4073 and PCC7424_4072 and PCC7424_4071) and (PCC7424_4355 or PCC7424_0879)

4. cytochrome b6/f complex, EC 1.10.9.1
   2 H+ [cytosol] + 2 Ferricytochrome c6 [thylakoid Lumen] + Plastoquinol-9 [thylakoid Lumen] => 4 H+ [thylakoid Lumen] + 2 Ferrocytochrome c6 [thylakoid Lumen] + Plastoquinone A [thylakoid Lumen]
   Genes: PCC7424_3951 and PCC7424_2251 and (PCC7424_3950 or PCC7424_1693) and PCC7424_2252 and (PCC7424_4355 or PCC7424_0879) and PCC7424_3663 and PCC7424_4518

5. Cyclic Electron Flow, EC 1.18.1.2
   2 H+ [cytosol] + 2 Reduced ferredoxin [cytosol] + Plastoquinone A [thylakoid Lumen] => 2 Oxidized ferredoxin [cytosol] + Plastoquinol-9 [thylakoid Lumen]
   Genes: (PCC7424_0512 and PCC7424_5201) or (PCC7424_3794 and PCC7424_5201) or (PCC7424_1772 and PCC7424_5201) or (PCC7424_2108 and PCC7424_5201) or (PCC7424_1089 and PCC7424_5201) or (PCC7424_1091 and PCC7424_5201)

6. cytochrome oxidase bd (plastocianine-8: 2 protons) (lumen)
   0.5 O2 + Plastoquinol-9 => H2O + Plastoquinone A  (thylakoid Lumen)
   Genes: PCC7424_0150 and PCC7424_0151

7. photosystem II
   2 H+ [cytosol] + H2O [thylakoid Lumen] + Plastoquinone A [thylakoid Lumen] + 2 Photosystem 2 photon [cytosol] => 2 H+ [thylakoid Lumen] + 0.5 O2 [thylakoid Lumen] + Plastoquinol-9 [thylakoid Lumen]
   Genes: PCC7424_1300 and PCC7424_2939 and PCC7424_4517 and (PCC7424_2293 or PCC7424_1706 or PCC7424_1564) and PCC7424_1572 and PCC7424_0578 and PCC7424_2974 and PCC7424_0815 and PCC7424_4234 and PCC7424_5032 and PCC7424_0102 and PCC7424_4931 and PCC7424_1129 and PCC7424_3492 and PCC7424_0395 and PCC7424_3109 and PCC7424_2342 and PCC7424_3261

8. cytochrome b6/f complex, EC 1.10.9.1
   2 H+ [cytosol] + 2 Oxidized plastocyanin [thylakoid Lumen] + Plastoquinol-9 [thylakoid Lumen] => 4 H+ [thylakoid Lumen] + 2 Reduced plastocyanin [thylakoid Lumen] + Plastoquinone A [thylakoid Lumen]
   Genes: PCC7424_3951 and PCC7424_2251 and (PCC7424_3950 or PCC7424_1693) and PCC7424_2252 and PCC7424_4559 and PCC7424_3663 and PCC7424_4518

9. cytochrome c oxidase, synechocystis (2 protons), EC 1.9.3.1
   4 H+ [cytosol] + 0.5 O2 [thylakoid Lumen] + 2 Reduced plastocyanin [thylakoid Lumen] => 2 H+ [thylakoid Lumen] + H2O [thylakoid Lumen] + 2 Oxidized plastocyanin [thylakoid Lumen]
   Genes: (PCC7424_4073 and PCC7424_4072 and PCC7424_4071) and (PCC7424_4559)

10. photosystem I (plastocyanin)
   2 Oxidized ferredoxin [cytosol] + 2 Reduced plastocyanin [thylakoid Lumen] + 2 Photosystem 1 photon [cytosol] => 2 Reduced ferredoxin [cytosol] + 2 Oxidized plastocyanin [thylakoid Lumen]
   Genes: PCC7424_0403 and PCC7424_0402 and PCC7424_4980 and PCC7424_4553 and PCC7424_5103 and PCC7424_1183 and PCC7424_1184 and (PCC7424_0867 or PCC7424_0364) and PCC7424_4474 and PCC7424_0107

11. photosystem I (ferrocytochrome)
   2 Oxidized ferredoxin [cytosol] + 2 Ferrocytochrome c6 [thylakoid Lumen] + 2 Photosystem 1 photon [cytosol] => 2 Reduced ferredoxin [cytosol] + 2 Ferricytochrome c6 [thylakoid Lumen]
   Genes: PCC7424_0403 and PCC7424_0402 and PCC7424_4980 and PCC7424_4553 and PCC7424_5103 and PCC7424_1183 and PCC7424_1184 and (PCC7424_0867 or PCC7424_0364) and PCC7424_4474 and PCC7424_0107

Genes: PCC7424_4073, PCC7424_4072, PCC7424_4071, PCC7424_4355, PCC7424_0879, PCC7424_4559, PCC7424_0512, PCC7424_5201, PCC7424_3794, PCC7424_1772, PCC7424_2108, PCC7424_1089, PCC7424_1091, PCC7424_1687, PCC7424_5330, PCC7424_0150, PCC7424_0151, PCC7424_1459, PCC7424_2966, PCC7424_3951, PCC7424_2251, PCC7424_3950, PCC7424_1693, PCC7424_2252, PCC7424_3663, PCC7424_4518, PCC7424_1300, PCC7424_2939, PCC7424_4517, PCC7424_2293, PCC7424_1706, PCC7424_1564, PCC7424_1572, PCC7424_0578, PCC7424_2974, PCC7424_0815, PCC7424_4234, PCC7424_5032, PCC7424_0102, PCC7424_4931, PCC7424_1129, PCC7424_3492, PCC7424_0395, PCC7424_3109, PCC7424_2342, PCC7424_3261, PCC7424_0403, PCC7424_0402, PCC7424_4980, PCC7424_4553, PCC7424_5103, PCC7424_1183, PCC7424_1184, PCC7424_0867, PCC7424_0364, PCC7424_4474, PCC7424_0107